Reaction: NADH + H+ + S-((2E)-Oct-2-enoyl)-N-acetylcysteamine <-> NAD+ + S-Octanoyl-N-acetylcysteamine (SABIO-RK)
MetaNetX Reaction: MNXR132028

Bacillus subtilis: enoyl-[acyl-carrier-protein] reductase (NADH) (EC 1.3.1.9), fabI (P54616). Source: The enoyl-[acyl-carrier-protein] reductases FabI and FabL from Bacillus subtilis (PMID 11007778).
  H+ + NADH + S-((2E)-Oct-2-enoyl)-N-acetylcysteamine => S-Octanoyl-N-acetylcysteamine + NAD+; rate law Michaelis-Menten; recombinant; pH 7.5, 25 °C; concentration(S-((2E)-Oct-2-enoyl)-N-acetylcysteamine) 0.0001 M, concentration(NADH) 0 to 0.0001 M, Km(NADH) 7e-06 M
  NADH + H+ + S-((2E)-Oct-2-enoyl)-N-acetylcysteamine => S-Octanoyl-N-acetylcysteamine + NAD+; inhibited by Triclosan